Drug: Levomilnacipran hydrochloride (USAN)
KEGG drug D10133
Also called: Fetzima (TN)

Properties:
* Formula: C15H22N2O. HCl
* Exact mass: 282.1499
* Mol weight: 282.81

Efficacy:
* Antidepressant, Serotonin-noradrenaline reuptake inhibitor (SNRI)

Diseases:
* Major depressive disorder

Targets:
* SLC6A4 (HTT)
* SLC6A2 (NAT1)

Pathways of the targets:
* Synaptic vesicle cycle (hsa04721)
* Serotonergic synapse (hsa04726)

Classification:
* Anatomical Therapeutic Chemical (ATC) classification > N NERVOUS SYSTEM > N06 PSYCHOANALEPTICS > N06A ANTIDEPRESSANTS > N06AX Other antidepressants > N06AX28 Levomilnacipran
* USP drug classification > Antidepressants > SSRIs/SNRIs (Selective Serotonin Reuptake Inhibitors/Serotonin and Norepinephrine Reuptake Inhibitors) > Levomilnacipran
* Target-based classification of drugs > Transporters > Solute carrier family > SLC6 > SLC6A2 (NAT1)
* Target-based classification of drugs > Transporters > Solute carrier family > SLC6 > SLC6A4 (HTT)

Comment:
* selective serotonin norepinephrine reuptake inhibitor (SNRI)
* ATC code: N06AX28
* Chemical structure group: DG01387
* Product (DG01387): D10133<US>

Cross-references:
* CAS: 175131-60-9
* PubChem: 135626851
* LigandBox: D10133
